hsa-miR-206
Homo sapiens, miRTarBase

Content: experimentally tested microRNA to target interactions; genes are those of the organism named

Repressed targets with strong evidence (47):
- SOX9 (SRY-box transcription factor 9): Luciferase reporter assay, Western blot; PMID 26309565
- SRSF9 (serine and arginine rich splicing factor 9): Luciferase reporter assay, Western blotting, RNA-seq, qRT-PCR; PMID 31791406
- SMARCE1 (SWI/SNF related BAF chromatin remodeling complex subunit E1): Luciferase reporter assay, RNA-seq, qRT-PCR; PMID 32129700
- UCA1 (urothelial cancer associated 1): Luciferase reporter assay, Western blotting, Immunoprecipitaion (IP), qRT-PCR (site CCUAAAGUGCCUAUGGAAU); PMID 31608712
- TWF1 (twinfilin actin binding protein 1): Luciferase reporter assay, Microarray, qRT-PCR, Western blot; PMID 27435395
- G6PD (glucose-6-phosphate dehydrogenase): Luciferase reporter assay, Quantitative proteomic approach, Western blot (site UACCCGAGCCCAGCUACAUUCCUCAGCUG); PMID 23921124
- TAC1 (tachykinin precursor 1): Luciferase reporter assay, Reporter assay;Other; PMID 17855557
- TBX3 (T-box transcription factor 3): Luciferase reporter assay; PMID 27100732
- CDK6 (cyclin dependent kinase 6): Immunofluorescence, Luciferase reporter assay, qRT-PCR, Western blotting (site UCAAGAAUAUAAACCACAUUCCA); PMID 33996251
- ESR1 (estrogen receptor 1): qRT-PCR, Luciferase reporter assay; Luciferase reporter assay, qRT-PCR, Western blot, Western blot;qRT-PCR (site UCUCCUGCAUACACUCCGGCAUGCAUCCAACACCAA, GACCCCGCCACAGGCUGCAGCUACCUAGGAACAUUCCUUGCAGA); Luciferase reporter assay, Microarray; PMID 18593897, 17312270, 19684618
- MET (MET proto-oncogene, receptor tyrosine kinase): Western blot; Luciferase reporter assay, Western blot (site UAAAUUUUUGUAUAGACAUUCCU, UCACCCAUUAGGUAAACAUUCCC); qRT-PCR, ChIP, Luciferase reporter assay, Western blot, Northern blot (site UAAAUUUUUGUAUAGACAUUCCU); FACS, Flow, Immunohistochemistry, qRT-PCR, Western blot; PMID 19620785, 19710019, 20388878, 26186594
- CCL2 (C-C motif chemokine ligand 2): ELISA, Immunofluorescence, Immunohistochemistry, Luciferase reporter assay, Microarray, qRT-PCR, Western blot; PMID 27541266
- ASXL1 (ASXL transcriptional regulator 1): Immunoprecipitaion (IP), Luciferase reporter assay, qRT-PCR, Western blotting (site CCUCAAUGCUAUGCUACAUUCCA); PMID 34234552
- UTRN (utrophin): Reporter assay; PMID 17030984
- SMAD2 (SMAD family member 2): Luciferase reporter assay; PMID 27014911
- PGD (phosphogluconate dehydrogenase): Luciferase reporter assay, Quantitative proteomic approach, Western blot (site AUUCCACAGACCAGGACAUUCCUGUGCCU); PMID 23921124
- GPD2 (glycerol-3-phosphate dehydrogenase 2): Luciferase reporter assay, Quantitative proteomic approach, Western blot (site UUUUAACACUAGAAAACAUUCCAAAACU); PMID 23921124
- OTX2 (orthodenticle homeobox 2): qRT-PCR, Western blot; PMID 25859932
- FSTL1 (follistatin like 1): Reporter assay; PMID 17030984
- HOTAIR (HOX transcript antisense RNA): Luciferase reporter assay, Western blotting, qRT-PCR, Flow cytometry; PMID 33473276
- ACTL6A (actin like 6A): Luciferase reporter assay, Western blot (site uaaauaaaaauuagccauucca, uuauacauuuuugcauauuuca); PMID 23728344
- HMGA2 (high mobility group AT-hook 2): Luciferase reporter assay, Western blotting, qRT-PCR, Immunoprecipitaion (IP), In situ hybridization (site GTGGGATGACAGACACATTCCC); PMID 38112616
- CCND1 (cyclin D1): Luciferase reporter assay, Western blot (site UUCAUAUUCUAAAACCAUUCCAU); Luciferase reporter assay; PMID 25111862, 24107628
- TKT (transketolase): Luciferase reporter assay, Quantitative proteomic approach, Western blot (site GGGGCGGGGGUCUAUACAUUCCUGAGAUU); PMID 23921124
- USP33 (ubiquitin specific peptidase 33): Immunoprecipitaion (IP), Luciferase reporter assay, qRT-PCR, Western blotting (site UGUACACAUGCGAAAACAUUCCU); PMID 33718387
- NOTCH3 (notch receptor 3): Luciferase reporter assay, qRT-PCR, Western blot, Reporter assay (site CCCTCACTTCACTGCATTCCA); qRT-PCR, Immunohistochemistry, Western blot; Luciferase reporter assay, qRT-PCR, Western blot, Other, Reporter assay, Immunohistochemistry; PMID 19723635, 25607234, 19935707
- EZH2 (enhancer of zeste 2 polycomb repressive complex 2 subunit): Luciferase reporter assay, qRT-PCR, Western blot (site CUUUGAAUAAAGAAUACUUGAA); PMID 24452597
- CBX5 (chromobox 5): Luciferase reporter assay, RNA-seq, qRT-PCR; PMID 32129700
- SFRP1 (secreted frizzled related protein 1): Luciferase reporter assay, qRT-PCR (site CCCUUCCUCACUUCACUGCAUUCCAGAUAAGACG); PMID 27043663
- CDC42 (cell division cycle 42): Luciferase reporter assay, Western blotting, in vitro cullelar assays (site GGACGGAUUGAUUCCACAUUCCA); PMID 38069061
- CDK4 (cyclin dependent kinase 4): Luciferase reporter assay, Microarray; PMID 24289491
- TWIST1 (twist family bHLH transcription factor 1): Luciferase reporter assay; PMID 26272918
- CCND2 (cyclin D2): Luciferase reporter assay; Luciferase reporter assay (site GAAGGUU, GGAAUGU); PMID 23348698, 23466356
- SOD1 (superoxide dismutase 1): Immunohistochemistry, Luciferase reporter assay, Western blot; PMID 25816284
- NR1H3 (nuclear receptor subfamily 1 group H member 3): Luciferase reporter assay, qRT-PCR, Western blot (site cagacugagaaggg--ca-aACAUUCCugggagcugggc-aa); PMID 24603323
- SLC8A2 (solute carrier family 8 member A2): Luciferase reporter assay, Western blotting, qRT-PCR; PMID 32075715
- NR4A2 (nuclear receptor subfamily 4 group A member 2): qRT-PCR, Luciferase reporter assay, ELISA, Western blot; PMID 25452104
- PAX3 (paired box 3): ChIP-seq, Immunoblot, Luciferase reporter assay, qRT-PCR, Western blot (site AGGAGCUAGAACAUUCCAUUUGCUU, AGGCACAAAUACAUUCCUUUUAGAU); Luciferase reporter assay, qRT-PCR, Western blot (site GUUGCUGAUCAAAGAAGCUAAAACAUUCCGUGUGUG, AAUGAGGUAGGCACAAAUACAUUCCCUUUAGA); Immunofluorescence, Immunohistochemistry, Luciferase reporter assay, qRT-PCR, Western blot (site GAGGUAGGCACAAAUACAUUCCU, GAGGUAGGCACAAAUAUCGAUCU); PMID 20956382, 22385659, 25653235
- KRAS (KRas proto-oncogene, GTPase): Luciferase reporter assay, Western blot, qRT-PCR (site CTGGTAACAGTAATACATTCCA); Luciferase reporter assay, qRT-PCR, Immunohistochemistry, Western blot (site ACAUUCC, ACAGUAAUACAUUCCAUUGUUUUA); PMID 25246801, 25500542
- VAMP2 (vesicle associated membrane protein 2): Luciferase reporter assay (site UGGAAUGU-AAGGAAGUGUGUGG); PMID 25481410
- GJA1 (gap junction protein alpha 1): Western blot; Luciferase reporter assay (site AUUCCA, CAACAA); Other, Western blot; Luciferase reporter assay, Western blotting, qRT-PCR (site UAAGUCCCUGCUAAAACAUUCCA); PMID 17062625, 28342807, 18155131, 35279164
- ANXA2 (annexin A2): Luciferase reporter assay, qRT-PCR, Immunohistochemistry, Western blot (site ACAUUCC, AAAUGAACAUUCCAAGGAGUU); PMID 25500542
- NRP1 (neuropilin 1): Luciferase reporter assay (site UACAUUCCA); PMID 27014911
- ADAM19 (ADAM metallopeptidase domain 19): Luciferase reporter assay, RNA-seq, qRT-PCR; PMID 32129700
- VEGFA (vascular endothelial growth factor A): ELISA, Immunofluorescence, Immunohistochemistry, Luciferase reporter assay, Microarray, qRT-PCR, Western blot (site UGGCUCCCCAGCACACAUUCCU); Luciferase reporter assay, Western blotting, qRT-PCR (site ACAUUCC); PMID 27541266, 34697590
- BGN (biglycan): Luciferase reporter assay, RNA-seq, qRT-PCR; PMID 32129700
- AKT1 (AKT serine/threonine kinase 1): qRT-PCR, Western blot; PMID 28386239

Weak evidence from Flow, qRT-PCR, PMID 24855559 (6):
- BCL2 (BCL2 apoptosis regulator)
- BDNF (brain derived neurotrophic factor)
- FRS2 (fibroblast growth factor receptor substrate 2)
- HDAC4 (histone deacetylase 4)
- IGF1R (insulin like growth factor 1 receptor)
- KLF4 (KLF transcription factor 4)

Weak evidence from Flow, qRT-PCR, PMID 27192121 (1):
- RMRP (RNA component of mitochondrial RNA processing endoribonuclease)

Weak evidence from HITS-CLIP, PMID 19536157 (2):
SPTLC3, ZNF79

Weak evidence from HITS-CLIP, PMID 23313552 (6):
STX12 PLAGL2 ALPI TM4SF1 ANP32B ZNF185

Weak evidence from HITS-CLIP, PMID 23824327 (3):
- ATP5F1E (ATP synthase F1 subunit epsilon)
- FYB1 (FYN binding protein 1)
- FAM216B (family with sequence similarity 216 member B)

Weak evidence from HITS-CLIP, PMID 27418678 (3):
CREB3L2, TRIM56, ABI2

Weak evidence from HITS-CLIP, PMID 28735896 (1):
DLK1

Weak evidence from Immunohistochemistry, qRT-PCR, PMID 24327545 (1):
SMARCB1

Weak evidence from PAR-CLIP, PMID 20371350 (6):
QSER1 KCNJ2 ZNF215 ZBED3 ANP32E LRRC59

Weak evidence from PAR-CLIP, PMID 21572407 (5):
- HNRNPA1 (heterogeneous nuclear ribonucleoprotein A1)
- SERP1 (stress associated endoplasmic reticulum protein 1)
- KLF13 (KLF transcription factor 13)
- RIMOC1 (RAB7A interacting MON1-CCZ1 complex subunit 1)
- RNF138 (ring finger protein 138)

Weak evidence from PAR-CLIP, PMID 22012620 (4):
SULT1B1 TFAM VSTM5 NUDT21

Weak evidence from PAR-CLIP, PMID 22100165 (6):
- TOX4 (TOX high mobility group box family member 4)
- STAMBP (STAM binding protein)
- TMEM132E-DT (TMEM132E divergent transcript)
- FGD4 (FYVE, RhoGEF and PH domain containing 4)
- RIMS4 (regulating synaptic membrane exocytosis 4)
- C8A (complement C8 alpha chain)

Weak evidence from PAR-CLIP, PMID 22291592 (1):
- MYEF2 (myelin expression factor 2)

Weak evidence from PAR-CLIP, PMID 23446348 (5):
HSP90B1, CRK, ZCCHC3, ARPP19, NUP50

Weak evidence from PAR-CLIP, PMID 23592263 (25):
RGP1, H3-3B, TSPAN1, FNDC3A, MRPS27, WBP2, DDX19B, CALM2, CERS2, WEE1, H3-5, ANK1, BSCL2, NT5C1B, PSMA7, RAB5C, STX6, MATR3, NFAT5, SALL2, EIF1AX, SMKR1, NT5C1B-RDH14, CHML, PPP2R1B

Weak evidence from PAR-CLIP, PMID 24398324 (1):
PTMA

Weak evidence from PAR-CLIP, PMID 26701625 (5):
PPIB, PRR14L, SLC25A22, STK35, ZBTB20

Weak evidence from PAR-CLIP, PMID 27292025 (7):
- BCL7B (BAF chromatin remodeling complex subunit BCL7B)
- CAPZA1 (capping actin protein of muscle Z-line subunit alpha 1)
- CLCN3 (Cl-/H+ antiporter 3)
- CLDN12 (claudin 12)
- COQ7 (coenzyme Q7, hydroxylase)
- EXOSC2 (exosome component 2)
- NDUFS1 (NADH:ubiquinone oxidoreductase core subunit S1)

Weak evidence from qRT-PCR, PMID 24855559 (1):
- STC2 (stanniocalcin 2)
